Organism: Homo sapiens
Category: Protein Pathway / Gene Regulatory; Cellular Response

Summary
The aryl hydrocarbon receptor, known as AHR, is a normally cytosolic transcription factor that can bind to foreign compounds such as flavonoids and indoles from foods, as well as synthetic ligands including polychlorobiphenyls (PCBs) and polychlorinated dibenzo-p-dioxins (PCDD). This includes 2,3,7,8-tetrachlorodibenzodioxin (TCDD), which is the ligand shown in this pathway. AHR interacts with heat shock protein 90 (HSP90AA1), which acts as a chaperone for it. After this association, the ligand, in this case TCDD, can form a covalent bond with the complex in the cell's cytoplasm. This binding causes AHR and the rest of the complex to translocate into the nucleus of the cell. Once in the nucleus, the heat shock protein dissociates, leaving binding sites which the AHR nuclear translocator (ARNT) then binds to. Finally, the AHR/ARNT complex can interact, either directly or indirectly, with the DNA, in this case specifically a dioxin response element. With other ligands, the complex will bind to the equivalent DNA that corresponds to the genes that allow metabolism of the ligand.

Reactions and transport
1. AHR-complex-ligand (HSP90AA1, AHR) => Heat shock protein HSP 90-alpha (HSP90AA1) + AHR-ligand (AHR); spontaneous; in Nucleus
2. AHR-ligand (AHR) + Aryl hydrocarbon receptor nuclear translocator (ARNT) => AHR-ligand-ARNT (ARNT, AHR); spontaneous; in Nucleus
3. 2,3,7,8-tetrachlorodibenzo-p-dioxin + Aryl hydrocarbon receptor (AHR) + Heat shock protein HSP 90-alpha (HSP90AA1) => AHR-complex-ligand (HSP90AA1, AHR); spontaneous; in Cytoplasm

Regulation
AHR-ligand-ARNT (ARNT, AHR) activates (+) Dioxin response element

Proteins
Aryl hydrocarbon receptor (AHR, P35869); Aryl hydrocarbon receptor nuclear translocator (ARNT, P27540); Heat shock protein HSP 90-alpha (HSP90AA1, P07900)

Metabolites
2,3,7,8-tetrachlorodibenzo-p-dioxin

References
PMID 24743890, PMID 26154658, PMID 15328365, PMID 20945300, PMID 8393992, PMID 8246913, PMID 7883760, PMID 2780322, PMID 1368637, PMID 2527334, PMID 28904176, PMID 16181639, PMID 19196990

Pathway: Ahr Signal Transduction Pathway (SMP0063771, PW064763)